TRNA-queuosine biosynthesis in Atelocyanobacterium thalassa (isolate ALOHA)

Class: tRNA modification

Member: Epoxyqueuosine reductase, gene queG (UCYN_03960), UniProt D3ENT3, EC 1.17.99.6
  epoxyqueuosine(34) in tRNA + AH2 = queuosine(34) in tRNA + A + H2O [RHEA:32159]
  Cofactors: cob(II)alamin, [4Fe-4S] cluster
  Location: Cytoplasm
  Function: Catalyzes the conversion of epoxyqueuosine (oQ) to queuosine (Q), which is a hypermodified base found in the wobble positions of tRNA(Asp), tRNA(Asn), tRNA(His) and tRNA(Tyr).
  Evidence for the pathway: by sequence model
